Curated chemical-gene interactions, Comparative Toxicogenomics Database
Organism: Homo sapiens

The compound binds to protein:
- DNMT1, DNMT3A (PMID 31595789)

Compound: difenacoum (MeSH C012903)
